Pathway figure: DHRS2 in suppressing renal clear cell carcinoma growth
Paper: Synergistic anticancer effects of cabozantinib and cuproptosis induction driven by DHRS2-KAT2A-H3K27ac axis in clear cell renal cell carcinoma. Yilong Cao, et al. Biol Direct. 2026;21(NA). PMC12895997, F8
Possible Homo sapiens genes, matched automatically to the figure's text: KAT2A, GLS, DHRS2

Caption: Proposed mechanism of DHRS2 in suppressing renal clear cell carcinoma growth. The combination of Cabozantinib and a cuproptosis inducer upregulates DHRS2 and enhances its transcriptional repression of KAT2A. KAT2A, in turn, promotes H3K27 acetylation, which facilitates the transcription of GLS. GLS negatively regulates the cuproptosis pathway, ultimately leading to the inhibition of cancer growth
